# beta-naphthol,NADPH:oxygen oxidoreductase (RH-hydroxylating or -epoxidizing)
KEGG reaction R07020

Equation:
2-Naphthol + NADPH + Oxygen + H+ <=> Naphthalene-1,2-diol + NADP+ + H2O

Compounds:
* H2O (C00001, H2O)
* NADPH (C00005, C21H30N7O17P3)
* NADP+ (C00006, C21H29N7O17P3)
* Oxygen (C00007, O2)
* H+ (C00080, H)
* Naphthalene-1,2-diol (C03012, C10H8O2)
* 2-Naphthol (C11713, C10H8O)

Substrate-product pairs:
* NADPH / NADP+ (RC00001)
* Naphthalene-1,2-diol / 2-Naphthol (RC00236)

Pathways:
* Metabolism of xenobiotics by cytochrome P450 (map00980)

Comment:
* cytochrome P450
